Reaction: Ethanol + N,N-Dimethyl-4-nitrosoaniline <-> Acetaldehyde + 4-(Hydroxylamino)-N,N-dimethylaniline (SABIO-RK)

Rhodococcus erythropolis: NDMA-dependent alcohol dehydrogenase (EC 1.1.99.36).
  N,N-Dimethyl-4-nitrosoaniline + Ethanol => Acetaldehyde + 4-(Hydroxylamino)-N,N-dimethylaniline; rate law Allosteric feedback inhibition; pH 7, 20 °C; concentration(N,N-Dimethyl-4-nitrosoaniline) 2.8e-05 M, Ki(Ethanol) 0.105 M, Km(Ethanol) 0.0001 M, concentration(Ethanol) 1e-06 to 0.2 M, Vmax 3.333e-05 mol s^-1 g^-1, Vmax/Km(Ethanol) 316.7 s^-1 g^-1
Rhodococcus erythropolis: NDMA-dependent alcohol dehydrogenase (EC 1.1.99.36), P81747. Source: Nicotinoprotein (NADH-containing) alcohol dehydrogenase from Rhodococcus erythropolis DSM 1069: an efficient catalyst for coenzyme-independent oxidation of a broad spectrum of alcohols and the interconversion of alcohols and aldehydes (PMID 10784035).
  N,N-Dimethyl-4-nitrosoaniline + Ethanol => 4-(Hydroxylamino)-N,N-dimethylaniline + Acetaldehyde; rate law Allosteric feedback inhibition; pH 7, 20 °C; Vmax/Km(N,N-Dimethyl-4-nitrosoaniline) 7083 s^-1 g^-1, concentration(N,N-Dimethyl-4-nitrosoaniline) 1e-06 to 2.8e-05 M, Km(N,N-Dimethyl-4-nitrosoaniline) 4.1e-06 M, Vmax 2.833e-05 mol s^-1 g^-1, concentration(Ethanol) 0.0005 M